Pathway figure: Emerging Biomarkers Beyond Leukotrienes for the Management of Nonsteroidal Anti-inflammatory Drug (NSAID)-Exacerbated Respiratory Disease
Paper: Emerging Biomarkers Beyond Leukotrienes for the Management of Nonsteroidal Anti-inflammatory Drug (NSAID)-Exacerbated Respiratory Disease. Hyo-In Rhyou, et al. Allergy Asthma Immunol Res. 2022 Mar;14(2):153-167. PMC8914608, F2
Possible Homo sapiens genes, matched automatically to the figure's text: DPP10, IL33, IL25, TSLP, IL4, IL13, CD40, IL6

Caption: NERD, nonsteroidal anti-inflammatory drug-exacerbated respiratory disease; IL, interleukin; TSLP, thymic stromal lymphopoietin; ILC2, innate lymphoid type-2 cell; cysLT, cysteinyl leukotriene; PGD2, prostaglandin D2; TXA2, thromboxane A2; TGF, transforming growth factor; DPP10, dipeptidyl peptidase 10; SPD, surfactant protein D; LT, leukotriene; PG, prostaglandin; TX, thromboxane; INF, interferon.
